Targeting autophagy for cancer therapy
Autophagy and autophagy-related pathways in cancer. Jayanta Debnath, et al. Nat Rev Mol Cell Biol. 2023 Mar 2 :1-16. PMC9980873, F4

The autophagy pathway is a major contributor to tumour cell survival and as a result is considered a target for cancer therapy. To date, only a small number of autophagy modulators have been described, with the majority of studies focused on inhibition of the lysosomal degradation stage of autophagy, using agents such as hydroxychloroquine (HCQ) or the lysosomal autophagy inhibitor Lys05. Additional inhibitors targeting other stages of the process such as autophagosomal membrane elongation and closure as well as lysosomal fusion are currently largely lacking. Inhibitors against UNC-51-like kinase 1 (ULK1) and VPS34, which act on the initiation stage of autophagy, are showing promise in preclinical studies–. Alternatively, autophagy can be targeted in cancer backgrounds that are particularly dependent on autophagy owing to oncogenic activation of signalling pathways. For example, the RAS–mitogen-associated kinase (MAPK) pathway is activated in a large proportion of cancers through overexpression or mutation of receptor tyrosine kinases (RTKs) and/or mutation of the downstream effectors RAS and RAF. Inhibitors of this pathway were designed to promote cell death in cases in which the pathway was activated. It was found that inhibition of RAS signalling pathway components causes activation of the kinase LKB1, resulting in the activation of AMP-activated protein kinase (AMPK) and leading to activation of autophagy, which in turn represses cell death and promotes cell survival–. This has motivated interest in combining autophagy inhibitors with RAS–MAPK pathway inhibitors. Given the opposing roles of autophagy in cancer, a few studies have also indicated that promotion of autophagy may be beneficial for cancer therapy. For example, combination of the tricyclic antidepressant imipramine with the purinergic receptor inhibitor ticlopidine was found to cause excessive autophagy and cell death dependent on autophagy. The combination showed promising results in preclinical models of glioma. ACR, autophagy cargo receptor; ERK, extracellular signal-regulated kinase; LC3-II, lipidated microtubule-associated protein 1A/1B-light chain 3; MEK, mitogen-activated protein kinase kinase; ULK1i, inhibitor against ULK1; VPS34i, inhibitor against VPS34.
